Pathway figure: Core transcriptional networks in Williams syndrome: IGF1-PI3K-AKT-mTOR, MAPK and actin signaling at the synapse echo autism
Paper: Core transcriptional networks in Williams syndrome: IGF1-PI3K-AKT-mTOR, MAPK and actin signaling at the synapse echo autism. Li Dai, et al. Hum Mol Genet. 2021 Mar 15;30(6):411-429. PMC8101356, F5
Automatic matches of the figure's words to Homo sapiens gene names (unchecked): CTTN, MAP2, PTPRC, GIT2, CDC42, VASP, MYH14, WAS, PTEN, RHOG, SET, RHO, CCR3, MAL, GIT1, ITSN2, SSH2, CAT, SSH3, ARHGAP26, SSH1, DSTN, GSN, PSD, EPHB4, DBN1

Caption: GSEA reveals dysregulation of actin signaling networks. (A) A gene set enrichment list of genes shared by the top 30 gene sets, ranked by their level of differential expression is shown to the left of the network. In the map of the gene sets to the right, nodes represent gene set clusters that result from the χ2-test for gene set enrichment () and edges represent the gene overlap between sets. Nodes are colored by χ2 values, node size indicates the number of genes in the set and edge thickness indicates number of genes shared between sets. (B) WS DEG (FDR < 0.2) pathway showing physical and predicted interaction network for the top-scoring GSEA gene set, ‘Actin cytoskeleton form and function at the synapse,’ GO term association (2 × 10−13, ‘actin cytoskeleton organization’). (C) WS DEG GSEA gene set (from B) shows unexpected match to the excitatory dendritic spine, capturing systems that regulate cytoskeleton in response to receptor excitation. Diagram is modified from Dillon and Goda (), updated to include recent evidence for microtubule co-regulation involving WS genes. Node labels identify WS DEGs. Node colors and density indicate WS DEG intensity by rank (FDR < 0.2) (blue = decreased, red = increased), or non-detected as a WS DEG (gray). WS region genes (LIMK1 and CLIP2) are shown with white text in blue shade. Note the growth ends of actin (barbed) and microtubules (plus) form a coregulatory bridge to the NMDAR, which includes WS DEG’s Drebrin 1 (DBN1, rank 20/12122) and cortactin (CTTN, rank 12), major cytoskeletal regulators in adult spines and axonal growth cones (,). The bridge complex represents experimentally established components that connect CLIP2 to the NMDAR through PAFAH1B1 () and independently through direct MT plus end binding of CLIP2 to EB3 (), through DIP2A (), DNB1 and CTTN, to SHANK-PSD95. ACTR3 is a major constituent of the actin branching complex ARP2/3 that is regulated by both CTTN (), and MAP1B () (binds both MT and actin), both of which were significantly over-expressed in WS (). The relationship of WS DEG’s to ASD risk genes () taken from the literature is noted (pink star), shows a striking synergism, complementarity and overlap, suggesting that WS, caused by a small gene set, may define the excitatory dendritic spine and its gene networks as a common brain substrate for the disturbed behavioral systems involved in approach or avoidant social behaviors seen in WS and ASD, where the large number of genes and networks has precluded identifying these. (D) Duplicate of (C) showing WS genes in pink and ASD in gray or both (half pink and half gray).
